Equation: L-phenylalanine + O2 + H2O + H(+) = 2-phenylacetaldehyde + H2O2 + NH4(+) + CO2
Left side:
- L-phenylalanine [L-phenylalanine zwitterion]: CHEBI:58095; formula C9H11NO2, charge 0; SMILES [NH3+][C@@H](Cc1ccccc1)C(=O)[O-]
- O2 [dioxygen]: CHEBI:15379; formula O2, charge 0; SMILES O=O
- H2O [water]: CHEBI:15377; formula H2O, charge 0; SMILES O
- H(+) [hydron]: CHEBI:15378; formula H, charge 1; SMILES [H+]
Right side:
- 2-phenylacetaldehyde [phenylacetaldehyde]: CHEBI:16424; formula C8H8O, charge 0; SMILES O=CCc1ccccc1
- H2O2 [hydrogen peroxide]: CHEBI:16240; formula H2O2, charge 0; SMILES OO
- NH4(+) [ammonium]: CHEBI:28938; formula H4N, charge 1; SMILES [NH4+]
- CO2 [carbon dioxide]: CHEBI:16526; formula CO2, charge 0; SMILES O=C=O
Reaction SMILES (left to right): [NH3+][C@@H](CC1=CC=CC=C1)C(=O)[O-].O=O.[H]O[H].[H+]>>[H]C(=O)CC1=CC=CC=C1.[H]OO[H].[H][N+]([H])([H])[H].O=C=O
Status: approved, chemically balanced.

Enzymes curated in Swiss-Prot (3 proteins, 3 organisms):
- Arabidopsis thaliana (Mouse-ear cress): ELI5 (Q8RY79; physiological direction left-to-right; experimental; PMID:21284755, PMID:23204519)
- Petunia hybrida (Petunia): PAAS (Q0ZQX0; physiological direction left-to-right; experimental; PMID:16766535)
- Rosa hybrid cultivar: PAAS (Q0ZS27; physiological direction left-to-right; experimental; PMID:16766535, PMID:17928708)

Literature: PMID:16766535, PMID:17928708

Enzyme classification: EC 4.1.1.109, phenylacetaldehyde synthase
Gene Ontology function: GO:1990055 phenylacetaldehyde synthase activity
Cross-references: MetaCyc RXN-8990; KEGG R11918
Rhea entry RHEA:55532.
